Gmnc, Mcidas, Ccno mouse PMID:30936178
GO-CAM causal activity model. Organism: Mus musculus.
Gene products: Ccno, Gmnc, Mcidas

Activities in causal order:
1. activity of Gmnc [mutant phenotype: PMID 30936178]
   is causally upstream of or within step 2 (cilium assembly) [mutant phenotype: PMID 30936178]

2. cilium assembly
   occurs in: epithelial layer of efferent duct [PMID 30936178]

3. activity of Mcidas [mutant phenotype: PMID 30936178]
   is causally upstream of or within step 4 (cilium assembly) [mutant phenotype: PMID 30936178]

4. cilium assembly
   occurs in: epithelial layer of efferent duct [PMID 30936178]

5. activity of Ccno [mutant phenotype: PMID 30936178]
   is causally upstream of or within step 6 (cilium assembly) [mutant phenotype: PMID 30936178]

6. cilium assembly
   occurs in: epithelial layer of efferent duct [PMID 30936178]

7. activity of Gmnc [mutant phenotype: PMID 30936178]
   is causally upstream of or within single fertilization [mutant phenotype: PMID 30936178]

8. activity of Mcidas [mutant phenotype: PMID 30936178]
   is causally upstream of or within single fertilization [mutant phenotype: PMID 30936178]

9. activity of Ccno [mutant phenotype: PMID 30936178]
   is causally upstream of or within single fertilization [mutant phenotype: PMID 30936178]

10. activity of Gmnc [mutant phenotype: PMID 30936178]
   is causally upstream of or within step 11 (seminiferous tubule development) [mutant phenotype: PMID 30936178]

11. seminiferous tubule development
   occurs in: seminiferous tubule epithelium [PMID 30936178]

12. activity of Mcidas [mutant phenotype: PMID 30936178]
   is causally upstream of or within step 13 (seminiferous tubule development) [mutant phenotype: PMID 30936178]

13. seminiferous tubule development
   occurs in: seminiferous tubule epithelium [PMID 30936178]

14. activity of Ccno [mutant phenotype: PMID 30936178]
   is causally upstream of or within step 15 (seminiferous tubule development) [mutant phenotype: PMID 30936178]

15. seminiferous tubule development
   occurs in: seminiferous tubule epithelium [PMID 30936178]

16. activity of Gmnc [mutant phenotype: PMID 30936178]
   is causally upstream of or within spermatogenesis [mutant phenotype: PMID 30936178]

17. activity of Mcidas [mutant phenotype: PMID 30936178]
   is causally upstream of or within spermatogenesis [mutant phenotype: PMID 30936178]

18. activity of Ccno [mutant phenotype: PMID 30936178]
   is causally upstream of or within spermatogenesis [mutant phenotype: PMID 30936178]